Schematic diagram for NEK2 functions during porcine embryonic development
NEK2 plays an essential role in porcine embryonic development by maintaining mitotic division and DNA damage response via the Wnt/β‐catenin signalling pathway. Se‐Been Jeon, et al. Cell Prolif. 2024 Aug;57(8). PMC11294417, F10

Schematic diagram for NEK2 functions during porcine embryonic development. NEK2 plays an essential roles in normal mitotic division, DNA damage repair and cell cycle progression via the Wnt/β‐catenin signalling pathway in porcine early embryogenesis. Schematic diagram for NEK2 functions during porcine embryonic development. NEK2 plays essential roles in normal mitotic division, DNA damage repair and cell cycle progression via the Wnt/β‐catenin signalling pathway in porcine early embryogenesis

Candidate Homo sapiens genes, from OCR of the figure and alias matching: NEK2, CTNNB1, LRP5, LRP6, APC, MYC, CDK2, CDK1, CCNB1, CDC25C, CHEK2, CHEK1, MRE11, PRKDC, BRCA1, XRCC6
